A compound

## Properties
- Formula: C12H8O2S
- Exact mass: 216.0245
- Mol weight: 216.26

## Reactions
- Dibenzothiophene-5-oxide + Reduced FMN + Oxygen <=> this compound + FMN + H2O (R11162, EC 1.14.14.21)
- Dibenzothiophene + 2 Reduced FMN + 2 Oxygen <=> this compound + 2 FMN + 2 H2O (R11163, EC 1.14.14.21)
- this compound + Reduced FMN + Oxygen + NADH <=> 2'-Hydroxybiphenyl-2-sulfinate + FMN + H2O + NAD+ + H+ (R11164, EC 1.14.14.22)
- this compound + FMN-N5-peroxide <=> 2'-Hydroxybiphenyl-2-sulfinate + FMN-N5-oxide (R12538, EC 1.14.14.22)

This compound is Dibenzothiophene-5,5-dioxide.
KEGG compound C21150
Also called: Dibenzothiophene sulfone

## Cross-references
- CAS: 1016-05-3
- PubChem: 313046630
